Lamp1 (MGI:MGI:96745)
Organism: Mus musculus
Type: Gene Ontology causal activity model

Annotated activities:
- Lamp1 acts causally upstream of or within spermatogenesis (occurs in testis) [PMID 18689890]
Other statements:
- Lamp1 (located in autolysosome) [PMID 26284655]
- Lamp1 (located in cytolytic granule (part of natural killer cell)) [PMID 19915045]
- Lamp1 (located in cytoplasm) [PMID 21266579]
- Lamp1 (located in endosome (part of liver)) [PMID 11182090]
- Lamp1 (located in endosome) [PMID 31637311]
- Lamp1 (located in external side of plasma membrane (part of CD4-positive, alpha-beta T cell)) [PMID 16973387]
- Lamp1 (located in external side of plasma membrane (part of CD8-positive, alpha-beta T cell)) [PMID 16973387]
- Lamp1 (located in late endosome) [PMID 15292400]
- Lamp1 (located in lysosome (part of CNS neuron (sensu Vertebrata); part of cerebral cortex)) [PMID 16542649]
- Lamp1 (located in lysosome (part of dendritic cell)) [PMID 14643301]
- Lamp1 (located in lysosome (part of granule cell; part of cerebellum)) [PMID 15588329]
- Lamp1 (located in lysosome (part of hippocampus)) [PMID 24035762]
- Lamp1 (located in lysosome (part of liver)) [PMID 10787428]
- Lamp1 (located in lysosome (part of olfactory epithelium; part of olfactory receptor cell)) [PMID 23926254]
- Lamp1 (located in lysosome) [PMID 22792322]
- Lamp1 (located in melanosome) [PMID 11266470]
- Lamp1 (located in multivesicular body) [PMID 11854359]
- Lamp1 (located in sarcolemma) [PMID 14506282]
- Lamp1 (located in synaptic vesicle (part of brain)) [PMID 15073168]
- Lamp1 (located in vesicle (part of fibroblast)) [PMID 10787428]